Phycocyanin
Homo sapiens, Comparative Toxicogenomics Database, MeSH D010798

Interactions in context:
- Phycocyanin inhibits the reaction [Galactose results in increased expression of BAX protein] (PMID 23036742)
- Phycocyanin inhibits the reaction [Galactose results in decreased expression of BCL2 protein] (PMID 23036742)
- Phycocyanin inhibits the reaction [Galactose results in increased cleavage of CASP3 protein] (PMID 23036742)
- Phycocyanin inhibits the reaction [Galactose results in increased expression of DDIT3 protein] (PMID 23036742)
- Phycocyanin inhibits the reaction [Galactose results in increased expression of HSPA5 protein] (PMID 23036742)
- Phycocyanin inhibits the reaction [Galactose results in increased expression of TP53 protein] (PMID 23036742)
